Dermatan Sulfate
Sus scrofa, Comparative Toxicogenomics Database, MeSH D003871

Interactions in context:
- [Chondroitin Sulfates binds to Dermatan Sulfate] which binds to FGF10 protein (PMID 14699094)
- [Chondroitin Sulfates binds to Dermatan Sulfate] which binds to FGF18 protein (PMID 14699094)
- [Chondroitin Sulfates binds to Dermatan Sulfate] which binds to FGF2 protein (PMID 14699094)
- [Chondroitin Sulfates binds to Dermatan Sulfate] which binds to MDK protein (PMID 14699094)
- [Chondroitin Sulfates binds to Dermatan Sulfate] which binds to PTN protein (PMID 14699094)
